Relations of Homo sapiens CDC42EP5 in Comparative Toxicogenomics Database, through Pathway Commons
This database curates links between chemicals and genes. Its gene-to-gene pairs are inferred by rule, often only because both genes are linked to the same chemical, so the cited papers may not show a direct effect.

CDC42EP5 has its expression controlled by NOG [PMID 27188386].
CDC42EP5 is affected by 2,3,7,8-tetrachlorodibenzodioxine [PMID 20106945, 21632981, 33387578]; 5-aza-2'-deoxycytidine [PMID 23300844]; Copper [PMID 24690739]; Resveratrol [PMID 23557933]; S-(1,2-dichlorovinyl)-L-cysteine [PMID 35811015]; benzo[a]pyrene [PMID 27901495]; bisphenol A [PMID 31601247]; cisplatin [PMID 23300844]; cytarabine [PMID 21198554]; disulfiram [PMID 24690739]; dorsomorphin [PMID 27188386]; entinostat [PMID 26272509]; fonofos [PMID 22847954]; fulvestrant [PMID 31601247]; lipopolysaccharide [PMID 35811015]; panobinostat [PMID 26272509, 27188386]; parathion [PMID 22847954]; phenylmercury acetate [PMID 26272509, 27188386]; terbufos [PMID 22847954]; trichostatin A [PMID 24935251, 26272509, 27188386]; triclosan [PMID 30510588]; valproic acid [PMID 17292431, 19101580, 24383497, 24935251, 25979313, 29427782]; zoledronic acid [PMID 24714768].